Sodium-coupled neutral amino acid transporter 3 (gene SLC38A3, UniProt Q99624, HMDBP03036, locus 3p21.3); also called N-system amino acid transporter 1, Na(+)-coupled neutral amino acid transporter 3, Solute carrier family 38 member 3, System N amino acid transporter 1

Organism: Homo sapiens
Type: transporter
Location: Cell membrane; Multi-pass membrane protein
General function: Amino acid transport and metabolism
Specific function: Sodium-dependent amino acid/proton antiporter. Mediates electrogenic cotransport of glutamine and sodium ions in exchange for protons. Also recognizes histidine, asparagine and alanine. May mediate amino acid transport in either direction under physiological conditions. May play a role in nitrogen metabolism and synaptic transmission
Domains: Aa_trans (PF01490)

Associated metabolites
Sodium; L-Asparagine; L-Glutamine (PMID 16249471, 16517023, 17561393); L-Histidine (PMID 17139284, 17016423, 15843493); L-Alanine

References
PMID 14702039, PMID 15489334, PMID 17974005, PMID 16641997, PMID 11085536, PMID 10823827